Sybu (MGI:MGI:2442392)
Organism: Mus musculus
Type: Gene Ontology causal activity model

Annotated activities:
- Sybu has microtubule binding [sequence orthology: PMID 22975310]
- Sybu acts causally upstream of or within regulation of insulin secretion involved in cellular response to glucose stimulus [sequence orthology: PMID 22975310]
Other statements:
- Sybu (located in dense body) [sequence orthology: PMID 22975310]